hepatocellular carcinoma
Organism: Homo sapiens
Source: CancerGeneCensus, tumour types somatic

Members (2):
- ARID2, IL6ST